# vitamin D 25-hydroxylase
EC 1.14.14.24
Class: Oxidoreductases > Acting on paired donors, with incorporation or reduction of molecular oxygen > With reduced flavin or flavoprotein as one donor, and incorporation of one atom of oxygen into the other donor
Systematic name: calciol,NADPH---hemoprotein reductase:oxygen oxidoreductase (25-hydroxylating)
Also called: vitamin D2 25-hydroxylase; vitamin D3 25-hydroxylase; CYP2R1

Reaction:
* calciol + O2 + [reduced NADPH---hemoprotein reductase] = calcidiol + [oxidized NADPH---hemoprotein reductase] + H2O

Reactions in KEGG:
* Calcidiol + [Oxidized NADPH---hemoprotein reductase] + H2O <=> Vitamin D3 + [Reduced NADPH---hemoprotein reductase] + Oxygen (R03611)

Substrates:
* calciol; O2; [reduced NADPH---hemoprotein reductase]

Products:
* calcidiol; [oxidized NADPH---hemoprotein reductase]; H2O

Pathways:
* Steroid biosynthesis (map00100)
* Metabolic pathways (map01100)
* Biosynthesis of secondary metabolites (map01110)

Comment:
* A microsomal enzyme isolated from human and mouse liver that bioactivates vitamin D3. While multiple isoforms (CYP27A1, CYP2J2/3, CYP3A4, CYP2D25 and CYP2C11) are able to catalyse the reaction in vitro, only CYP2R1 is thought to catalyse the reaction in humans in vivo [4]. The direct electron donor to the enzyme is EC 1.6.2.4, NADPH---hemoprotein reductase.

Orthologs:
* vitamin D 25-hydroxylase (CYP2R1, K07419): human CYP2R1

History:
* EC 1.14.14.24 created 2012 as EC 1.14.13.159, transferred 2016 to EC 1.14.14.24

References:
* Cheng JB et al. De-orphanization of cytochrome P450 2R1: a microsomal vitamin D 25-hydroxilase. J Biol Chem 278:38084-93 (2003) PMID:12867411
* Shinkyo R et al. Metabolism of vitamin D by human microsomal CYP2R1. Biochem Biophys Res Commun 324:451-7 (2004) PMID:15465040
* Strushkevich N et al. Structural analysis of CYP2R1 in complex with vitamin D3. J Mol Biol 380:95-106 (2008) PMID:18511070
* Zhu J and Deluca HF. Vitamin D 25-hydroxylase - Four decades of searching, are we there yet? Arch Biochem Biophys 523:30-6 (2012) PMID:22310641
